acetyl-CoA:malonyl-CoA C-acetyltransferase (decarboxylating)
KEGG reaction R09527

## Equation
Acetyl-CoA + Malonyl-CoA <=> Acetoacetyl-CoA + CoA + CO2

## Compounds
CoA (C00010, C21H36N7O16P3S)
CO2 (C00011, CO2)
Acetyl-CoA (C00024, C23H38N7O17P3S)
Malonyl-CoA (C00083, C24H38N7O19P3S)
Acetoacetyl-CoA (C00332, C25H40N7O18P3S)

## Substrate-product pairs
CoA / Acetyl-CoA (RC00004)

## Enzymes
acetoacetyl-CoA synthase (EC 2.3.1.194)

## Cross-references
RHEA: 28253
